sucrose-phosphate phosphatase
EC 3.1.3.24
Class: Hydrolases > Acting on ester bonds > Phosphoric-monoester hydrolases
Systematic name: sucrose-6F-phosphate phosphohydrolase
Also called: sucrose 6-phosphate hydrolase; sucrose-phosphate hydrolase; sucrose-phosphate phosphohydrolase; sucrose-6-phosphatase; sucrose phosphatase; sucrose-6-phosphate phosphatase; SPP

[Reaction]
sucrose 6F-phosphate + H2O = sucrose + phosphate

[Reactions in KEGG]
Sucrose 6'-phosphate + H2O <=> Sucrose + Orthophosphate (R06211)
Sucrose 6'-phosphate + H2O <=> Sucrose + Orthophosphate (R00805)

[Substrates]
sucrose 6F-phosphate; H2O

[Products]
sucrose; phosphate

[Pathways]
Starch and sucrose metabolism (map00500)
Metabolic pathways (map01100)
Biosynthesis of secondary metabolites (map01110)

[Comment]
Requires Mg2+ for maximal activity [2]. This is the final step in the sucrose-biosynthesis pathway. The enzyme is highly specific for sucrose 6-phosphate, with fructose 6-phosphate unable to act as a substrate [2]. Belongs in the haloacid dehydrogenase (HAD) superfamily. The F of sucrose 6F-phosphate is used to indicate that the fructose residue of sucrose carries the substituent.

[Orthologs]
sucrose-6-phosphatase (SPP, K07024): Arabidopsis SPP1, AT2G35840, SPP2, AT3G54270

[History]
EC 3.1.3.24 created 1972, modified 2008

[References]
Hawker JS and Hatch MD. A specific sucrose phosphatase from plant tissues. Biochem J 99:102-7 (1966) PMID:4290548
Lunn JE et al. Purification, molecular cloning, and sequence analysis of sucrose-6F-phosphate phosphohydrolase from plants. Proc Natl Acad Sci U S A 97:12914-9 (2000) PMID:11050182
Lunn JE and MacRae E. New complexities in the synthesis of sucrose. Curr Opin Plant Biol 6:208-14 (2003) PMID:12753969
Fieulaine S et al. The structure of a cyanobacterial sucrose-phosphatase reveals the sugar tongs that release free sucrose in the cell. Plant Cell 17:2049-58 (2005) PMID:15937230
